2,3-dihydrothienamycin,2-oxoglutarate:oxygen oxidoreductase (dehydrating)
KEGG reaction R10740

Equation:
2,3-Dihydrothienamycin + 2-Oxoglutarate + Oxygen <=> Thienamycin + Succinate + CO2 + H2O

Compounds:
* H2O (C00001, H2O)
* Oxygen (C00007, O2)
* CO2 (C00011, CO2)
* 2-Oxoglutarate (C00026, C5H6O5)
* Succinate (C00042, C4H6O4)
* Thienamycin (C06664, C11H16N2O4S)
* 2,3-Dihydrothienamycin (C20820, C11H18N2O4S)

Substrate-product pairs:
* Thienamycin / 2,3-Dihydrothienamycin (RC03267)

Pathways:
* Carbapenem biosynthesis (map00332)
* Biosynthesis of secondary metabolites (map01110)

Enzymes:
* (EC 1.14.20.-)

Orthologs:
* 2-oxoglutarate-dependent dioxygenase (thnG, cmmG, K18565)

Comment:
* not yet characterized sufficiently
